# mokB

Organism: Escherichia coli K-12 MG1655
Source: RegulonDB 14.5
Location: 1491962-1492129, reverse strand
Promoter sequences: the transcription start is the capital letter

Genes in order:
1. mokB (b1420): putative regulatory protein MokB

Transcription units:
- mokB; activated by CRP-cyclic-AMP. Weak evidence.
